Methylglyoxal degradation in Actinobacillus succinogenes (strain ATCC 55618 / DSM 22257 / CCUG 43843 / 130Z)

Class: Secondary metabolite metabolism

Sub-pathway: (R)-lactate from methylglyoxal
Step 2 of 2: Hydroxyacylglutathione hydrolase, gene gloB (Asuc_1187), UniProt A6VNK4, EC 3.1.2.6
  an S-(2-hydroxyacyl)glutathione + H2O = a 2-hydroxy carboxylate + glutathione + H(+) [RHEA:21864]
  Cofactors: Zn(2+)
  Evidence for the pathway: by sequence model
